Compound: 1-Methyluric acid
KEGG compound C16359

[Properties]
- Formula: C6H6N4O3
- Exact mass: 182.0440
- Mol weight: 182.14

[Reactions]
- 1-Methylxanthine + H2O + Oxygen <=> 1-Methyluric acid + Hydrogen peroxide (R07942, EC 1.17.3.2)

[Pathways]
- Caffeine metabolism (map00232)

[Classification]
- Phytochemical compounds > Alkaloids > Others > Purine alkaloids

[Cross-references]
- CAS: 708-79-2
- PubChem: 47205667
- ChEBI: 68441
- J-GLOBAL: J94.928K
